Pectoral fin development enabled by hnrnpul1 and hnrnpul1l Drer
GO-CAM causal activity model. Organism: Danio rerio.

Activities:
1. activity of hnrnpul1 [PMID 35325113]
   is causally upstream of or within alternative mRNA splicing, via spliceosome [PMID 35325113]

2. activity of hnrnpul1l [PMID 35325113]
   is causally upstream of or within alternative mRNA splicing, via spliceosome [PMID 35325113]

3. activity of hnrnpul1 [PMID 35325113]
   is causally upstream of or within pectoral fin development [PMID 35325113]

4. activity of hnrnpul1l [PMID 35325113]
   is causally upstream of or within pectoral fin development [PMID 35325113]

5. activity of hnrnpul1 [PMID 35325113]
   is causally upstream of or within tendon development [PMID 35325113]

6. activity of hnrnpul1l [PMID 35325113]
   is causally upstream of or within tendon development [PMID 35325113]

Gene products: hnrnpul1, hnrnpul1l